Type: synthetic organic

Targets:
- adenylyl cyclase 10 [ADCY10] (inhibitor, binding; pKd 8.9; human; PMID 36346696)
- adenylyl cyclase 10 [ADCY10] (inhibitor, inhibition; pIC50 8.3; human; PMID 36346696)

Ligand: TDI-11861